Representation displaying the two different signaling pathways, RET-dependent (A) and RET-independent (B).In RET-dependent, glial cell line-derived neurotrophic factor (GDNF) binds directly to GDNF family receptor alpha (GFRA)1
Glial cell line-derived neurotrophic factor as a treatment after spinal cord injury. Stephen D. Ortmann, et al. Neural Regen Res. 2018 Oct;13(10):1733-1734. PMC6128059, F1

A representation displaying the two different signaling pathways, RET-dependent (A) and RET-independent (B).In RET-dependent, glial cell line-derived neurotrophic factor (GDNF) binds directly to GDNF family receptor alpha (GFRα)1. Shc is a mediator and is a soluble adaptor that “will recruit Ret to lipid rafts and trigger raft-specific signaling”. PI3-kinase and phospholipase (PLC-γ) are involved in neuronal transmission. The RET-independent pathway has GDNF bound specifically to GFRα1 and p140NCAM, which activates the SRC-like kinase Fyn and focal adhesion kinase FAK (Paratcha et al., 2003). Both pathways lead to reduced lesion size and increased axon growth and regeneration, which in turn leads to increase functional recovery. is adapted from Rosich et al. (2017).

Text mining of the figure suggests these Homo sapiens genes: GDNF, RET, GFRA1, FYN, FOS
